L-arabinose transport system permease protein (L-arabinose transport system permease protein AraH, araH, UniProt P0AE26)

Organism: Escherichia coli K-12

Function:
Involved in transporter activity. Part of the binding-protein-dependent transport system for L-arabinose. Probably responsible for the translocation of the substrate across the membrane.

Reactions it takes part in:
high-affinity L-arabinose transport system; membrane protein => L-arabinose transport system permease protein